Reaction catalysed:
- pyridoxal 5'-phosphate + H2O = pyridoxal + phosphate
Rhea reactions: pyridoxal 5'-phosphate + H2O = pyridoxal + phosphate (RHEA:20533); pyridoxine 5'-phosphate + H2O = pyridoxine + phosphate (RHEA:25112); pyridoxamine + phosphate = pyridoxamine 5'-phosphate + H2O (RHEA:25135)
Cofactors recorded on its proteins: Mg(2+) (11), Mn(2+) (2)

Swiss-Prot proteins (11 in 6 organisms):
- Bos taurus (Bovine): PHOSPHO2 (Q2KI06), PDXP (Q3ZBF9)
- Escherichia coli (strain K12): ybhA (P21829), yigL (P27848)
- Escherichia coli O157:H7: yigL (Q8X8L6)
- Homo sapiens (Human): PHOSPHO2 (Q8TCD6), PDXP (Q96GD0)
- Mus musculus (Mouse): Phospho2 (Q9D9M5), Pdxp (P60487)
- Rattus norvegicus (Rat): Phospho2 (Q66HC4), Pdxp (Q8VD52)

This is EC 3.1.3.74, pyridoxal phosphatase.
Other names: PLP phosphatase; PNP phosphatase; vitamin B6 (pyridoxine) phosphatase; vitamin B6-phosphate phosphatase
Class: Hydrolases (EC 3.-.-.-) > Acting on ester bonds (EC 3.1.-.-) > Phosphoric monoester hydrolases (EC 3.1.3.-)
Comments:
- Specific for phosphorylated vitamin B6 compounds: it acts not only on pyridoxal phosphate (PLP), but also on pyridoxine phosphate (PNP), pyridoxamine phosphate (PMP), 4-pyridoxic acid phosphate and 4-deoxypyridoxine phosphate.
- This reaction can also be carried out by EC 3.1.3.1 and EC 3.1.3.2, but these enzymes have very broad substrate specificities.
